cobaltous chloride
Danio rerio, Comparative Toxicogenomics Database, MeSH C018021

Cobaltous chloride results in increased expression of mRNA:
- abcf1, abhd4, abl2, acer1, adamts1, agr1, agr2, ahsa1b, aifm4, alas1, aldh3b1, alg2, amotl2b, ankrd22, arg2, atf3, bach1b, baxa, bop1, brix1, c6.2, cad, capn9, cbx7a, ccdc51, cdv3, cebpb, cers5, ch25h, ciapin1, clint1a, cry-dash, ctps1a, ddx18, ddx19b, ddx54, degs2, dhrs12, dhrs13l1, dkc1, dnajb11, dnajb1b, dusp5, ebna1bp2, egln3, egr2a, eif4e1c, eif4ebp3l, elovl1a, epha2a, ergic3, etf1b, ethe1, ets2, exosc2, exosc9, fam162a, fbl, fbxo32, fgfbp2a, g3bp1, gadd45aa, gadd45bb, gale, gclc, gclm, gcnt4a, ggt1a, gjc4b, glod5, gmppab, gmppb, gna15.1, gnl2, gsr, gss, gsto1, gsto2, gstp1.2, gtpbp1, hccsb, hebp2, higd1a, hip1rb, hk2, homeza, hpxa, hsd17b12a, hsp70l, hsp90aa1.2, hspa4a, hspa5, hspe1, il1b, imp4, irak3, klhl38b, krt18a.1, lars1b, llph, lonp1, maff, magoh, manf, mat2aa, mcm3, mix23, mmp13a.1, mmp9, mpv17l2, mrto4, ms4a17a.6, mt2, nars1, nat10, ndrg1b, nfil3, nhp2, nle1, nol11, nol6, nop16, nop2, nop58, npm1a, osbpl1a, oser1, pa2g4a, pdcd11, pdss1, pelo, pfkfb3, pgm2, pgpep1, phgdh, phlda2, phlda3, pir, pitpnaa, pitrm1, pla2g7, plaa, plac8.1, plk3, pmm2, polr2h, polr3gla, ppan, ppp1r15a, prdx1 (PMID 24612858)
- prelid1a, prmt7, prxl2b, psma5, psma6l, psmc1b, psmc3, psmc4, psmc6, psmd1, psmd10, psmd11a, psmd11b, psmd3, psmd7, psme3, ptgs2b, ptrh1, pwp2h, qtrt2, rabgap1l2, ranbp1, rbbp4, rcc1, rnf181, rpl7l1, rrp9, rrs1, s100a1, saa, sesn2, slc16a3b, slc16a9a, slc25a43, slc33a1, slc3a2b, smcr8b, smyd5, snrpd2, snrpe, snu13b, sowahcb, spag1a, sqor, ssb, stard10, stip1, taldo1, tars1, tdg.1, tgm1, thop1, timm50, tktb, tmed4, tmem51a, tnfrsf9a, tomm40l, tpmt.1, trib3, trim63a, tspan36, tspo, tuba5, txna, ube2d1b, uck2a, umps, usp16, utp15, vcp, vps37a, wdr75, yars1, ywhaqb, zdhhc16a, zfand5a, zfand5b, chlsn, zmpste24 (PMID 24612858)
- cyp11a1.1, igfbp1a, lepa, vegfaa (PMID 22816610)

Cobaltous chloride results in decreased expression of mRNA:
- acsf2, acsl1a, ada2b, amdhd1, aox6, asl, aspn, bcl6aa, c1qtnf2, ca15a, cat, cbln6, cbln8, ccl19a.2, cd74a, ces3, cetp, cfd, col1a1a, col1a1b, col1a2, crybg1b, ctsk, cyb5r3, cyp2ad2, cyp2ad3, cyp2n13, cyp4v2a, cyp51a1, dao.3, ddc, dhcr7, dlx3b, ebp, eif4e2, esd, f7i, f9a, fgfr3, fkbp10b, fn1a, foxq1a, foxq1b, ftcd, gatm, gchfr, gpc1a, gstr, habp2, hexb, hoga1, hsc70, hsd11b1la, hsd3b7, hsp90aa1.1, icn2, ifi30a, igfbp2a, insl3, irg1l, itih3a.1, klf11a, klf2a, lss, mansc1, maoa, msmo1, mybpc1, ndrg2, nmnat1, nos2a, nr4a1, olfml1, osr1, pdgfrl, pgam2, pgm1, pkmb, plekhf1, pnp6, pon2, pon3.1, pou2f3, ppp1r3b, prf1.6, psmb10, ptgdsb.1, pvalb5, pvalb8, rdh12, rgma, rida, rnf24, rnf44, sat1a.1, sftpbb, shbg, sirt5, slc15a2, slc27a2a, slc47a1, slc51a, slco2b1, smim14, sord, soul2, spam1, srd5a2a, sult1st6, sult2st3, tap2a, tdh, tmem45b, tmt1a.1, tnfsf12, tppp3, trim108, ttc36, tyrp1b, ugt5c2, vegfab (PMID 24612858)
- cyp17a1, cyp19a1a, hsd17b2 (PMID 22816610)

Effects on cell and tissue processes:
- cobaltous chloride results in decreased positive regulation of estrogen biosynthetic process, in Embryo, Nonmammalian (PMID 22816610)
- cobaltous chloride results in increased testosterone biosynthetic process, in Embryo, Nonmammalian (PMID 22816610)
